Candidate Homo sapiens genes, from OCR of the figure and alias matching: DROSHA, DGCR8, MOV10, XRN2

Caption: Overview of the canonical miRNA pathway, from synthesis to degradation. miRNA synthesis begins with transcription of a miRNA-encoding gene, which may lie within a protein coding gene or within the intergenic space, to form a primary miRNA (pri-miRNA). Within the nucleus, stem loop structures in the pri-miRNA are recognized by DGCR8, which then recruits the enzyme Drosha to cleave the pri-miRNA at the base of the stem loop to form a precursor miRNA (pre-miRNA). The pre-miRNA is then exported from the nucleus through Exportin-5. In the cytoplasm, the pre-miRNA is recognized by a complex containing Dicer and either TRBP or PACT. Dicer cleaves the loop structure from the pre-miRNA to form a double stranded structure. One of the two strands is then loaded into an Ago-containing complex to form the RNA-induced silencing complex (RISC), and the second strand is degraded. The miRNA then acts as a guide, which allows the RISC to recognize mRNAs containing complementary sequences. Once the miRNA binds the mRNA target sequence, the protein components of the RISC, particularly GW182, repress the translation of the mRNA. Modifications to the 3′ end of the miRNA can stabilize or destabilize the miRNA. The lifecycle of the miRNA ends with digestion by exonucleases.
Paper: microRNAs Sculpt Neuronal Communication in a Tight Balance That Is Lost in Neurological Disease. Kristen T. Thomas, et al. Front Mol Neurosci. 2018;11:455. PMC6299112, FIGURE 2
Pathway figure: Overview of the canonical miRNA pathway, from synthesis to degradation
